Curated chemical-gene interactions, Comparative Toxicogenomics Database
Organism: Eisenia fetida

The compound affects the expression of protein:
- A3 (PMID 23954424)

The compound results in increased expression of protein:
- HSPA5 (PMID 23954424)

The compound results in decreased expression of mRNA:
- IFP-1 (PMID 23954424)

Effects on cell and tissue processes:
- the compound results in increased glutathione transferase activity (PMID 23954424)
- the compound results in increased superoxide dismutase activity (PMID 23954424)

Compound: 2,2',4,4'-tetrabromodiphenyl ether (MeSH C511295)
